Relations of Homo sapiens NEFL in Comparative Toxicogenomics Database, through Pathway Commons
Gene-to-gene relations here were derived automatically, often by joining two papers through a shared chemical. They need not mean that one gene acts on the other.

NEFL has its expression controlled by BDNF [PMID 29698629]; EGF [PMID 29698629]; FGF2 [PMID 29698629]; FGF8 [PMID 17085092]; NGF [PMID 29698629]; NOG [PMID 27188386]; SHH [PMID 17085092].
NEFL has its state changed by CTSB; OGA.
NEFL is affected by 2-methylcholine [PMID 21179406]; 3-isobutyl-1-methyl-7H-xanthine [PMID 29698629]; 3-methyladenine [PMID 23743148]; 5-azacytidine [PMID 20823114]; 9-cis-retinoic acid [PMID 15982314, 36805303]; Arsenic [PMID 17553662]; Copper [PMID 20971185]; FR900359 [PMID 37730182]; N(alpha)-methyl-L-tryptophan [PMID 31054353]; N-Nitrosopyrrolidine [PMID 32234424]; O-methyleugenol [PMID 32234424]; aflatoxin B1 [PMID 23630614, 32234424]; aldehyde [PMID 25014914]; all-trans-4-oxoretinoic acid [PMID 15982314]; all-trans-retinoic acid [PMID 15982314, 17085092, 21934132, 26498558]; aluminium sulfate (anhydrous) [PMID 15961160]; amphotericin B [PMID 28534445]; antimycin A [PMID 33512557]; arsenite(3-) [PMID 23974009]; atrazine [PMID 22378314]; azoxystrobin [PMID 33512557]; belinostat [PMID 26272509]; benzo[a]pyrene [PMID 22316170, 27901495, 32234424]; bucladesine [PMID 29698629]; butanal [PMID 26079696].
NEFL is affected by cadmium atom [PMID 35301059]; calcitriol [PMID 16002434]; cisplatin [PMID 27392435]; cobalt dichloride [PMID 18375950, 19376846]; cocaine [PMID 12629581, 16076954]; cyfluthrin [PMID 32028016]; cypermethrin [PMID 32028016]; deguelin [PMID 33512557]; dexamethasone [PMID 25047013]; dorsomorphin [PMID 27188386]; doxorubicin [PMID 25529476, 29803840, 30031762]; entinostat [PMID 26272509, 27188386]; enzyme inhibitor [PMID 23301498]; isotretinoin [PMID 15982314]; ivermectin [PMID 32959892]; leupeptin [PMID 11071371]; mercury dibromide [PMID 26272509, 27188386]; methylarsonous acid [PMID 18448484]; methylmercury chloride [PMID 23179753, 28001369]; mono(2-ethyl-5-hydroxyhexyl) phthalate [PMID 37097562]; mono(2-ethyl-5-oxohexyl) phthalate [PMID 37097562]; mono(5-carboxy-2-ethylpentyl) phthalate [PMID 37097562]; ouabain [PMID 28795476]; panobinostat [PMID 26272509, 27188386]; pentanal [PMID 26079696].
NEFL is affected by phenylmercury acetate [PMID 26272509, 27188386]; picoxystrobin [PMID 33512557]; propanal [PMID 26079696]; raloxifene hydrochloride [PMID 14699072]; ribonucleotide; rotenone [PMID 33512557]; sodium arsenite [PMID 18448484, 20308225, 23022324, 28370166, 28595984, 29319823 and 1 more]; sunitinib [PMID 31533062]; tebufenpyrad [PMID 33512557]; temozolomide [PMID 31758290]; thifluzamide [PMID 33512557]; trichostatin A [PMID 24935251, 26272509, 27188386]; triclosan [PMID 30510588]; uranium atom [PMID 15672453]; valproic acid [PMID 17292431, 23179753, 24383497, 24935251, 25979313, 26072468 and 3 more]; vorinostat [PMID 26272509]; zoledronic acid [PMID 24714768].